2-amino-4-({1-[(carboxymethyl)carbamoyl]-2-{[cyano(1H-indol-3-yl)methyl]sulfanyl}ethyl}carbamoyl)butanoic acid (cpd23504) in ModelSEED biochemistry

formula C20H22N5O6S, charge -1, mass 461.0; SMILES N#CC(SC[C@H](NC(=O)CC[C@H]([NH3+])C(=O)[O-])C(=O)NCC(=O)[O-])c1c[nH]c2ccccc12; InChIKey IYKWLNJKMRZQJG-JFXOEICMSA-M

Synonyms: (2S)-2-ammonio-5-{[(2R)-1-[(carboxylatomethyl)amino]-3-{[cyano(1H-indol-3-yl)methyl]sulfanyl}-1-oxopropan-2-yl]amino}-5-oxopentanoate; (glutathion-S-yl)(1H-indol-3-yl)acetonitrile; 2-(glutathion-S-yl)-2-(1H-indol-3-yl)acetonitrile; IAN-glutathione conjugate; gammaGluCys(IAN)Gly; gammaGluCys(IAN)Gly anion; indole-3-acetonitrile-glutatione conjugate

MetaCyc CPD-12634; ChEBI 64981

Formed in:
- GSH + 3-Indoleacetonitrile <=> 2 H+ + 2-amino-4-({1-[(carboxymethyl)carbamoyl]-2-{[cyano(1H-indol-3-yl)methyl]sulfanyl}ethyl}carbamoyl)butanoic acid (rxn22033)
- Glycine + 2-amino-4-[(1-carboxy-2-{[cyano(1H-indol-3-yl)methyl]sulfanyl}ethyl)carbamoyl]butanoic acid => H2O + 2-amino-4-({1-[(carboxymethyl)carbamoyl]-2-{[cyano(1H-indol-3-yl)methyl]sulfanyl}ethyl}carbamoyl)butanoic acid (rxn22034)
- GSH + dehydro(indole-3-yl)acetonitrile => 2-amino-4-({1-[(carboxymethyl)carbamoyl]-2-{[cyano(1H-indol-3-yl)methyl]sulfanyl}ethyl}carbamoyl)butanoic acid (rxn47198)
Consumed in:
- H2O + 2-amino-4-({1-[(carboxymethyl)carbamoyl]-2-{[cyano(1H-indol-3-yl)methyl]sulfanyl}ethyl}carbamoyl)butanoic acid <=> L-Glutamate + 2-amino-4-[(1-carboxy-2-{[cyano(1H-indol-3-yl)methyl]sulfanyl}ethyl)carbamoyl]butanoic acid (rxn45964)